Organism: Homo sapiens
Source: HGNC, mainclass

Members (3):
SNRNP70, SNRPA, SNRPC

Category: U1 small nuclear ribonucleoprotein